Lipopolysaccharide Biosynthesis / Recycling in Escherichia coli BL21(DE3)
Subsystem of iEC1356_Bl21DE3, a genome-scale metabolic model of Escherichia coli BL21(DE3). It holds 67 reactions and 49 genes.
The model file names no subsystems; reactions are grouped by the subsystem or pathway that their identifiers have in BiGG, VMH, KEGG or MetaCyc, so a group may be only a fragment of its pathway.

- ATP [cytosol] + (enterobacterial common antigen)x4 core oligosaccharide lipid A [periplasm] + H2O [cytosol] => ADP [cytosol] + (enterobacterial common antigen)x4 core oligosaccharide lipid A [extracellular space] + H+ [cytosol] + Phosphate [cytosol]. Enterobacterial common antigen (x4) core oligosaccharide lipid A transport via ABC system (periplasm to extracellular), encoded by ECD_RS15960 and ECD_RS15965 and ECD_RS15955 and ECD_RS21730 and ECD_RS21735.
- Undecaprenyl-diphospho N-acetylglucosamine-N-acetylmannosaminuronate-N-acetamido-4,6-dideoxy-D-galactose [cytosol] => Undecaprenyl-diphospho N-acetylglucosamine-N-acetylmannosaminuronate-N-acetamido-4,6-dideoxy-D-galactose [periplasm]. Enterobacterial common antigen transferase (flippase, cytoplasm to periplasm), encoded by ECD_RS19185.
- 2 Undecaprenyl-diphospho N-acetylglucosamine-N-acetylmannosaminuronate-N-acetamido-4,6-dideoxy-D-galactose => (enterobacterial common antigen)x2 undecaprenyl-diphosphate + H+ + Undecaprenyl diphosphate in the periplasm. Enterobacterial common antigen polymerase (periplasm), encoded by ECD_RS19195 and ECD_RS19150.
- (enterobacterial common antigen)x2 undecaprenyl-diphosphate + Undecaprenyl-diphospho N-acetylglucosamine-N-acetylmannosaminuronate-N-acetamido-4,6-dideoxy-D-galactose => (enterobacterial common antigen)x3 undecaprenyl-diphosphate + H+ + Undecaprenyl diphosphate in the periplasm. Enterobacterial common antigen polymerase (periplasm), encoded by ECD_RS19195 and ECD_RS19150.
- (enterobacterial common antigen)x3 undecaprenyl-diphosphate + Undecaprenyl-diphospho N-acetylglucosamine-N-acetylmannosaminuronate-N-acetamido-4,6-dideoxy-D-galactose => (enterobacterial common antigen)x4 undecaprenyl-diphosphate + H+ + Undecaprenyl diphosphate in the periplasm. Enterobacterial common antigen polymerase (periplasm), encoded by ECD_RS19195 and ECD_RS19150.
- Core oligosaccharide lipid A + Undecaprenyl diphosphate => Core oligosaccharide lipid A diphosphate + Undecaprenyl phosphate in the periplasm. Lipid A core kinase (periplasm), encoded by ECD_RS10915.
- ATP [cytosol] + Core oligosaccharide lipid A diphosphate [periplasm] + H2O [cytosol] => ADP [cytosol] + Core oligosaccharide lipid A diphosphate [extracellular space] + H+ [cytosol] + Phosphate [cytosol]. Core oligosaccharide lipid A diphosphate transport via ABC system (periplasm to extracellular), encoded by ECD_RS15960 and ECD_RS15965 and ECD_RS15955 and ECD_RS21730 and ECD_RS21735.
- Undecaprenyl phosphate [periplasm] => Undecaprenyl phosphate [cytosol]. Undecaprenyl phosphate transport (cytoplasm to periplasm), no gene assigned.
- Undecaprenyl phosphate + Uridine 5''-diphospho-{beta}-4-deoxy-4-formamido-L-arabinose => Undecaprenyl phosphate-4-amino-4-formyl-L-arabinose + UDP in the cytosol. Undecaprenyl phosphate-L-Ara4FN transferase, encoded by ECD_RS11310.
- H2O + Undecaprenyl phosphate-4-amino-4-formyl-L-arabinose => Formate + Undecaprenyl phosphate-4-amino-4-deoxy-L-arabinose in the cytosol. Undecaprenyl phosphate-L-Ara4FN formylase, encoded by ECD_RS11320.
- Undecaprenyl phosphate-4-amino-4-deoxy-L-arabinose [cytosol] => Undecaprenyl phosphate-4-amino-4-deoxy-L-arabinose [periplasm]. Transport (cytoplasm to periplasm), encoded by ECD_RS11330 and ECD_RS11335.
- Core oligosaccharide lipid A + Undecaprenyl phosphate-4-amino-4-deoxy-L-arabinose => 4-Amino-4-deoxy-L-arabinose modified core oligosaccharide lipid A + Undecaprenyl phosphate in the periplasm. 4-amino-4-deoxy-L-arabinotransferase (LPS lipid A modification, periplasmic face of membrane)), encoded by ECD_RS11325.
- 4-Amino-4-deoxy-L-arabinose modified core oligosaccharide lipid A [periplasm] + ATP [cytosol] + H2O [cytosol] => 4-Amino-4-deoxy-L-arabinose modified core oligosaccharide lipid A [extracellular space] + ADP [cytosol] + H+ [cytosol] + Phosphate [cytosol]. Arabinose modified core oligosaccharide lipid A transport via ABC system (periplasm to extracellular), encoded by ECD_RS15960 and ECD_RS15965 and ECD_RS15955 and ECD_RS21730 and ECD_RS21735.
- Galactosyl-glucosyl-inner core oligosaccharide lipid A + UDPglucose => Glucosyl-galactosyl-glucosyl-inner core oligosaccharide lipid A + H+ + UDP in the cytosol. Glucosyltransferase II (LPS core synthesis), encoded by ECD_RS18220.
- ATP [cytosol] + H2O [cytosol] + KDO(2)-lipid IV(A) [periplasm] => ADP [cytosol] + H+ [cytosol] + KDO(2)-lipid IV(A) [extracellular space] + Phosphate [cytosol]. KDO(2)-lipid IV A transport via ABC system (periplasm to extracellular), encoded by ECD_RS15960 and ECD_RS15965 and ECD_RS15955 and ECD_RS21730 and ECD_RS21735.
- D-Arabinose 5-phosphate + H2O + Phosphoenolpyruvate => 3-Deoxy-D-manno-octulosonate 8-phosphate + Phosphate in the cytosol. 3-deoxy -D-manno-octulosonic -acid 8-phosphate synthase (EC 2.5.1.55), encoded by ECD_RS06350.
- H2O + 3-Deoxy-D-manno-octulosonate 8-phosphate => 3-Deoxy-D-manno-2-octulosonate + Phosphate in the cytosol. 3-deoxy-manno-octulosonate-8-phosphatase (EC 3.1.3.45), encoded by ECD_RS15950.
- CTP + 3-Deoxy-D-manno-2-octulosonate => CMP-3-deoxy-D-manno-octulosonate + Diphosphate in the cytosol. 3-deoxy-manno-octulosonate cytidylyltransferase (EC 2.7.7.38), encoded by ECD_RS04895.
- CMP-3-deoxy-D-manno-octulosonate + 2,3,2'3'-Tetrakis(beta-hydroxymyristoyl)-D-glucosaminyl-1,6-beta-D-glucosamine 1,4'-bisphosphate => CMP + H+ + KDO-lipid IV(A) in the cytosol. 3-deoxy-D-manno-octulosonic acid transferase (EC 2.4.99.12), encoded by ECD_RS18240.
- CMP-3-deoxy-D-manno-octulosonate + KDO-lipid IV(A) => CMP + H+ + KDO(2)-lipid IV(A) in the cytosol. 3-deoxy-D-manno-octulosonic acid transferase (EC 2.4.99.13), encoded by ECD_RS18240.
- Dodecanoyl-ACP (n-C12:0ACP) + KDO(2)-lipid IV(A) => Acyl carrier protein + KDO(2)-lipid IV(A) with laurate in the cytosol. Endotoxin Synthesis (lauroyl transferase) (EC 2.3.1.241), encoded by ECD_RS05610.
- (R)-3-Hydroxytetradecanoyl-[acyl-carrier protein] + UDP-N-acetyl-D-glucosamine <=> Acyl carrier protein + UDP-3-O-(3-hydroxytetradecanoyl)-N-acetylglucosamine in the cytosol. UDP-N-acetylglucosamine acyltransferase (EC 2.3.1.129), encoded by ECD_RS05810 and ECD_RS00930.
- H2O + UDP-3-O-(3-hydroxytetradecanoyl)-N-acetylglucosamine => Acetate + UDP-3-O-(3-hydroxytetradecanoyl)-D-glucosamine in the cytosol. UDP-3-O-acetylglucosamine deacetylase (EC 3.5.1.108), encoded by ECD_RS00505.
- (R)-3-Hydroxytetradecanoyl-[acyl-carrier protein] + UDP-3-O-(3-hydroxytetradecanoyl)-D-glucosamine => Acyl carrier protein + H+ + UDP-2,3-bis(3-hydroxytetradecanoyl)glucosamine in the cytosol. UDP-3-O-(3-hydroxymyristoyl)glucosamine acyltransferase (EC 2.3.1.191), encoded by lpxD.
- 2,3-Bis(3-hydroxytetradecanoyl)-beta-D-glucosaminyl 1-phosphate + UDP-2,3-bis(3-hydroxytetradecanoyl)glucosamine => H+ + Lipid A Disaccharide + UDP in the cytosol. Lipid A disaccaride synthase (EC 2.4.1.182), encoded by ECD_RS00935.
- ATP + Lipid A Disaccharide => ADP + H+ + 2,3,2'3'-Tetrakis(beta-hydroxymyristoyl)-D-glucosaminyl-1,6-beta-D-glucosamine 1,4'-bisphosphate in the cytosol. Tetraacyldisaccharide 4'kinase (EC 2.7.1.130), encoded by ECD_RS04880.
- H2O + UDP-2,3-bis(3-hydroxytetradecanoyl)glucosamine => 2 H+ + 2,3-Bis(3-hydroxytetradecanoyl)-beta-D-glucosaminyl 1-phosphate + UMP in the cytosol. UDP-sugar hydrolase (EC 3.6.1.54), encoded by ECD_RS02465.
- KDO(2)-lipid IV(A) with laurate + Myristoyl-ACP (n-C14:0ACP) => Acyl carrier protein + KDO(2)-lipid (A) in the cytosol. Endotoxin Synthesis (myristoyl transferase) (EC 2.3.1.243), encoded by ECD_RS09610.
- ADP-L-glycero-D-manno-heptose + KDO(2)-lipid (A) => ADP + H+ + Heptosyl-kdo2-lipidA in the cytosol. Heptosyltransferase I (LPS core synthesis) (EC 2.4), encoded by ECD_RS18180.
- ADP-L-glycero-D-manno-heptose + Heptosyl-kdo2-lipidA => ADP + H+ + Heptosyl-heptosyl-kdo2-lipidA in the cytosol. Heptosyltransferase II (LPS core synthesis) (EC 2), encoded by ECD_RS18175.
- ATP + Heptosyl-heptosyl-kdo2-lipidA => ADP + H+ + Phospho-heptosyl-heptosyl-kdo2-lipidA in the cytosol. LPS heptose kinase I (LPS core synthesis), encoded by ECD_RS18225.
- ADP-L-glycero-D-manno-heptose + Phospho-heptosyl-heptosyl-kdo2-lipidA => ADP + H+ + Heptosyl-phospho-heptosyl-heptosyl-kdo2-lipidA in the cytosol. Heptosyltransferase III (LPS core synthesis), encoded by ECD_RS18235.
- ATP + Heptosyl-phospho-heptosyl-heptosyl-kdo2-lipidA => ADP + H+ + Phospho-heptosyl-phospho-heptosyl-heptosyl-kdo2-lipidA in the cytosol. LPS heptose kinase II (LPS core synthesis), encoded by RfaY.
- ATP + Heptosyl-phospho-heptosyl-heptosyl-kdo2-lipidA => ADP + H+ + R1 inner core oligosaccharide lipid A E coli in the cytosol. LPS heptose kinase II  LPS core synthesis, encoded by RfaY.
- ATP [cytosol] + H2O [cytosol] + KDO(2)-lipid (A) [cytosol] => ADP [cytosol] + H+ [cytosol] + KDO(2)-lipid (A) [periplasm] + Phosphate [cytosol]. Lipid A transport via ABC system (periplasm), encoded by ECD_RS04875.
- ATP [cytosol] + H2O [cytosol] + KDO(2)-lipid (A) [periplasm] => ADP [cytosol] + H+ [cytosol] + KDO(2)-lipid (A) [extracellular space] + Phosphate [cytosol]. Lipid A transport via ABC system (periplasm to extracellular), encoded by ECD_RS15960 and ECD_RS15965 and ECD_RS15955 and ECD_RS21730 and ECD_RS21735.
- H+ + Hexadecanoate (n-C16:0) + KDO(2)-lipid (A) => H2O + Hepta-acylated KDO(2)-lipid (A) in the extracellular space. Lipid A:hexadecanoate transferase (n-C16:0) (extracellular membrane), encoded by pagP.
- KDO(2)-lipid (A) + Phosphatidylethanolamine (dihexadec-9enoyl, n-C16:1) => 1,2-Diacyl-sn-glycerol (dihexadec-9-enoyl, n-C16:1) + Phosphoethanolamine KDO(2)-lipid (A) in the periplasm. Phosphoethanolamine transferase (c-C16:1), encoded by ECD_RS17755.
- ATP [cytosol] + Phosphoethanolamine KDO(2)-lipid (A) [periplasm] + H2O [cytosol] => ADP [cytosol] + Phosphoethanolamine KDO(2)-lipid (A) [extracellular space] + H+ [cytosol] + Phosphate [cytosol]. Phosphoethanolamine lipid A transport via ABC system (periplasm to extracellular), encoded by ECD_RS15960 and ECD_RS15965 and ECD_RS15955 and ECD_RS21730 and ECD_RS21735.
- KDO(2)-lipid (A) + Phosphatidylethanolamine (dioctadec-11-enoyl, n-C18:1) => 1,2-Diacyl-sn-glycerol (dioctadec-11-enoyl, n-C18:1) + Phosphoethanolamine KDO(2)-lipid (A) in the periplasm. Phosphoethanolamine transferase (c-C16:1), encoded by ECD_RS17755.
- Cis-hexadec-9-enoyl-[acyl-carrier protein] (n-C16:1) + KDO(2)-lipid IV(A) => Acyl carrier protein + KDO(2)-lipid IV(A) with palmitoleoyl in the cytosol. Endotoxin Synthesis (palmitoleoyl ACP), encoded by ECD_RS11865.
- KDO(2)-lipid IV(A) with palmitoleoyl + Myristoyl-ACP (n-C14:0ACP) => Acyl carrier protein + Cold adapted KDO(2)-lipid (A) in the cytosol. Endotoxin Synthesis (myristoyl transferase), encoded by ECD_RS09610.
- ATP [cytosol] + H2O [cytosol] + Cold adapted KDO(2)-lipid (A) [cytosol] => ADP [cytosol] + H+ [cytosol] + Cold adapted KDO(2)-lipid (A) [periplasm] + Phosphate [cytosol]. Lipid (cold) A transport via ABC system (periplasm), encoded by ECD_RS04875.
- ATP [cytosol] + H2O [cytosol] + Cold adapted KDO(2)-lipid (A) [periplasm] => ADP [cytosol] + H+ [cytosol] + Cold adapted KDO(2)-lipid (A) [extracellular space] + Phosphate [cytosol]. Cold lipid A transport via ABC system (periplasm to extracellular), encoded by ECD_RS15960 and ECD_RS15965 and ECD_RS15955 and ECD_RS21730 and ECD_RS21735.
- Inner core oligosaccharide lipid A (E coli) + UDPglucose => Glucosyl-inner core oligosaccharide lipid A + H+ + UDP in the cytosol. Glucosyltransferase I (LPS core synthesis), encoded by ECD_RS18230.
- Galactofuranosyl-glucosyl-O-acetyl-rhamanosyl-N-acetylglucosamyl-undecaprenyl diphosphate + UDPglucose => H+ + O16 antigen undecaprenyl diphosphate + UDP in the cytosol. Glucosyltransferase II (LPS O16 antigen biosynthesis), no gene assigned.
- ATP [cytosol] + H2O [cytosol] + (O16 antigen)x4 core oligosaccharide lipid A [periplasm] => ADP [cytosol] + H+ [cytosol] + (O16 antigen)x4 core oligosaccharide lipid A [extracellular space] + Phosphate [cytosol]. O16 antigen (x4) core oligosaccharide lipid A transport via ABC system (periplasm to extracellular), encoded by ECD_RS15960 and ECD_RS15965 and ECD_RS15955 and ECD_RS21730 and ECD_RS21735.
- Sedoheptulose 7-phosphate => D-Glycero-D-manno-heptose 7-phosphate in the cytosol. Sedoheptulose 7-phosphate isomerase (EC 5.3.1.28), encoded by ECD_RS01145.
- ATP + D-Glycero-D-manno-heptose 7-phosphate => ADP + D-Glycero-D-manno-heptose 1,7-bisphosphate + H+ in the cytosol. D-glycero-D-manno-heptose 7-phosphate kinase, encoded by ECD_RS15215.
- D-Glycero-D-manno-heptose 1,7-bisphosphate + H2O => D-Glycero-D-manno-heptose 1-phosphate + Phosphate in the cytosol. D-glycero-D-manno-heptose 1,7-bisphosphate phosphatase, encoded by ECD_RS01030.
- ATP + D-Glycero-D-manno-heptose 1-phosphate + H+ => ADP-D-glycero-D-manno-heptose + Diphosphate in the cytosol. D-glycero-D-manno-hepose 1-phosphate adenyltransferase (EC 2.7.7.70), encoded by ECD_RS15215.
- ADP-D-glycero-D-manno-heptose => ADP-L-glycero-D-manno-heptose in the cytosol. ADP-D-glycero-D-manno-heptose epimerase (EC 5.1.3.20), encoded by ECD_RS18170.
- NAD+ + UDP-D-glucuronate => CO2 + NADH + UDP-4-keto-pyranose in the cytosol. UDP-glucuronate C-4'' decarboxylase (EC 1.1.1.305), encoded by ECD_RS11315.
- L-Glutamate + UDP-4-keto-pyranose <=> 2-Oxoglutarate + Uridine 5''-diphospho-{beta}-4-deoxy-4-amino-L-arabinose in the cytosol. UDP-4''-ketopentose:UDP-4-amino-4-deoxy-L-arabinose aminotransferase (EC 2.6.1.87), encoded by ECD_RS11305.
- 10-Formyltetrahydrofolate + Uridine 5''-diphospho-{beta}-4-deoxy-4-amino-L-arabinose => H+ + 5,6,7,8-Tetrahydrofolate + Uridine 5''-diphospho-{beta}-4-deoxy-4-formamido-L-arabinose in the cytosol. UDP-L-Ara4N formyltransferase (EC 2.1.2.13), encoded by ECD_RS11315.
- R1 glucosyl glucosyl glucosyl inner core oligosaccharide lipid A + UDPgalactose => R1 galactosyl glucosyl glucosyl glucosyl inner core oligosaccharide lipid A + H+ + UDP in the cytosol. Galactosyltransferase I  LPS R1 core synthesis, encoded by WaaT.
- R1 galactosyl glucosyl glucosyl glucosyl inner core oligosaccharide lipid A + UDPgalactose => Core oligosaccharide lipid A + H+ + UDP in the cytosol. Galactosyltransferase II  LPS R1 core synthesis, encoded by ECD_RS18195.
- ATP [cytosol] + Core oligosaccharide lipid A [cytosol] + H2O [cytosol] => ADP [cytosol] + Core oligosaccharide lipid A [periplasm] + H+ [cytosol] + Phosphate [cytosol]. Core oligosaccharide lipid A transport via ABC system (periplasm), encoded by ECD_RS04875.
- ATP [cytosol] + Core oligosaccharide lipid A [periplasm] + H2O [cytosol] => ADP [cytosol] + Core oligosaccharide lipid A [extracellular space] + H+ [cytosol] + Phosphate [cytosol]. Core oligosaccharide lipid A transport via ABC system (periplasm to extracellular), encoded by ECD_RS15960 and ECD_RS15965 and ECD_RS15955 and ECD_RS21730 and ECD_RS21735.
- Core oligosaccharide lipid A + H+ + Hexadecanoate (n-C16:0) => H2O + Hepta-acylated core oligosaccharide lipid A (E. coli) in the extracellular space. Core oligosaccharide lipid A:hexadecanoate transferase (n-C16:0) (extracellular membrane), encoded by pagP.
- ATP + Heptosyl phospho heptosyl heptosyl kdo2 lipidA with laurate => ADP + H+ + R1 inner core oligosaccharide lipid A E coli with laurate in the cytosol. LPS heptose kinase II  LPS core synthesis, encoded by RfaY.
- R1 glucosyl glucosyl glucosyl inner core oligosaccharide lipid A with laurate + UDPgalactose => R1 galactosyl glucosyl glucosyl glucosyl inner core oligosaccharide lipid A with laurate + H+ + UDP in the cytosol. Galactosyltransferase I  LPS R1 core synthesis, encoded by WaaT.
- R1 galactosyl glucosyl glucosyl glucosyl inner core oligosaccharide lipid A with laurate + UDPgalactose => Core oligosaccharide lipid A with laurate + H+ + UDP in the cytosol. Galactosyltransferase II  LPS R1 core synthesis, encoded by ECD_RS18195.
- R1 glucosyl inner core oligosaccharide lipid A + UDPglucose => R1 glucosyl glucosyl inner core oligosaccharide lipid A + H+ + UDP in the cytosol. Glucosyltransferase I LPS R1 core synthesis, encoded by ECD_RS18190.
- R1 glucosyl inner core oligosaccharide lipid A with laurate + UDPglucose => R1 glucosyl glucosyl inner core oligosaccharide lipid A with laurate + H+ + UDP in the cytosol. Glucosyltransferase I LPS R1 core synthesis, encoded by ECD_RS18190.
- 1' Phosphoethanolamin lipidIVa [periplasm] => Periplasmic lipid A binding protein [periplasm] + 1' Phosphoethanolamin lipidIVa [extracellular space]. Phosphoethanolamine lipid IVa transport via vector periplasm to extracellular, encoded by ECD_RS00300 and ECD_RS03085.
- Periplasmic lipid A binding protein + 1' Phosphoethanolamin lipidIVa => 1' Phosphoethanolamin lipidIVa in the periplasm. Phosphoethanolamine lipid IVa transport via vector periplasm to extracellular, encoded by (ECD_RS15965 and ECD_RS21730 and ECD_RS21735) or (ECD_RS15965 and ECD_RS21730 and ECD_RS21735 and ECD_RS15955).